4-vinylpyridine
organism not stated, Comparative Toxicogenomics Database, MeSH C029351

4-vinylpyridine results in decreased susceptibility to protein:
- TNF (PMID 22023385)
